iWFL_1372: Arginine and Proline Metabolism
Organism: Escherichia coli W
41 reactions and 41 genes.

- N2-Acetyl-L-ornithine + H2O -> Acetate + Ornithine in the cytosol. Acetylornithine deacetylase (EC 3.5.1.16, 3.5.1.14), encoded by argE.
- Carbamoyl phosphate + Ornithine <-> L-Citrulline + H+ + Phosphate in the cytosol. Ornithine carbamoyltransferase (EC 2.1.3.3), encoded by argI.
- L-Aspartate + ATP + L-Citrulline -> AMP + N(omega)-(L-Arginino)succinate + H+ + Diphosphate in the cytosol. Argininosuccinate synthase (EC 6.3.4.5), encoded by argG.
- N(omega)-(L-Arginino)succinate <-> L-Arginine + Fumarate in the cytosol. Argininosuccinate lyase (EC 4.3.2.1), encoded by argH.
- L-Arginine + H+ -> Agmatine + CO2 in the cytosol. Arginine decarboxylase (EC 4.1.1.19), encoded by adiA.
- Agmatine + H2O -> Putrescine + Urea in the cytosol. Agmatinase (EC 3.5.3.11), encoded by speB.
- 2-Oxoglutarate + Putrescine -> 4-Aminobutanal + L-Glutamate in the cytosol. Putrescine Transaminase (EC 2.6.1.29, 2.6.1.82), encoded by ygjG.
- 4-Aminobutanal + H2O + NAD+ -> 4-Aminobutanoate + 2 H+ + NADH in the cytosol. Aminobutyraldehyde dehydrogenase (EC 1.2.1.19, 1.2.1.3, 1.2.1.-), encoded by ydcW.
- 4-Aminobutanoate + 2-Oxoglutarate -> L-Glutamate + Succinic semialdehyde in the cytosol. 4-aminobutyrate transaminase (EC 2.6.1.19), encoded by gabT or puuE.
- Acetyl-CoA + L-Glutamate -> N-Acetyl-L-glutamate + CoA + H+ in the cytosol. N-acetylglutamate synthase (EC 2.3.1.1), encoded by argA.
- N-Acetyl-L-glutamate + ATP -> N-Acetyl-L-glutamyl 5-phosphate + ADP in the cytosol. Acetylglutamate kinase (EC 2.7.2.8), encoded by argB.
- N-Acetyl-L-glutamate 5-semialdehyde + NADP+ + Phosphate <-> N-Acetyl-L-glutamyl 5-phosphate + H+ + NADPH in the cytosol. N-acetyl-g-glutamyl-phosphate reductase (EC 1.2.1.38), encoded by argC.
- N2-Acetyl-L-ornithine + 2-Oxoglutarate <-> N-Acetyl-L-glutamate 5-semialdehyde + L-Glutamate in the cytosol. Acetylornithine transaminase (EC 2.6.1.11), encoded by astC or argD.
- N-Acetyl-L-glutamate 5-semialdehyde + H2O -> Acetate + L-Glutamate 5-semialdehyde in the cytosol. N-acetylornithine deacetylase, encoded by argE.
- L-Glutamate 5-semialdehyde -> 1-Pyrroline-5-carboxylate + H2O + H+ in the cytosol. L-glutamate 5-semialdehyde dehydratase (spontaneous), spontaneous (no gene).
- 1-Pyrroline-5-carboxylate + 2 H2O + NAD+ -> L-Glutamate + H+ + NADH in the cytosol. 1-pyrroline-5-carboxylate dehydrogenase (EC 1.5.1.12, 1.2.1.88), encoded by putA.
- ATP + L-Glutamate -> ADP + L-Glutamate 5-phosphate in the cytosol. Glutamate 5-kinase (EC 2.7.2.11), encoded by proB.
- L-Glutamate 5-phosphate + H+ + NADPH -> L-Glutamate 5-semialdehyde + NADP+ + Phosphate in the cytosol. Glutamate-5-semialdehyde dehydrogenase (EC 1.2.1.41), encoded by proA.
- 2-keto-4-methylthiobutyrate + L-Glutamate -> 2-Oxoglutarate + L-Methionine in the cytosol. 2-keto-4-methylthiobutyrate transamination (EC 2.6.1.57, 2.6.1.5), encoded by gsiC.
- 2-Oxoglutarate + N2-Succinyl-L-ornithine -> L-Glutamate + N2-Succinyl-L-glutamate 5-semialdehyde in the cytosol. Succinylornithine transaminase (EC 2.6.1.81), encoded by astC.
- H2O + NAD+ + N2-Succinyl-L-glutamate 5-semialdehyde -> 2 H+ + NADH + N2-Succinyl-L-glutamate in the cytosol. Succinylglutamic semialdehyde dehydrogenase (EC 1.2.1.71), encoded by astD.
- H2O + N2-Succinyl-L-glutamate -> L-Glutamate + Succinate in the cytosol. Succinylglutamate desuccinylase (EC 3.5.1.96), encoded by astE.
- 1-Pyrroline-5-carboxylate + 2 H+ + NADPH -> NADP+ + L-Proline in the cytosol. Pyrroline-5-carboxylate reductase (EC 1.5.1.2), encoded by proC.
- FAD + L-Proline -> 1-Pyrroline-5-carboxylate + FADH2 + H+ in the cytosol. Proline dehydrogenase (EC 1.5.-.-, 1.5.99.8), encoded by putA.
- H+ + NADH + Succinic semialdehyde <-> Gamma-hydroxybutyrate + NAD+ in the cytosol. Gamma-hydroxybutyrate dehydrogenase (NADH) (EC 1.1.1.61), encoded by yihU.
- H2O + NAD+ + Succinic semialdehyde -> 2 H+ + NADH + Succinate in the cytosol. Succinate-semialdehyde dehydrogenase (NAD) (EC 1.2.1.16, 1.2.1.24), encoded by sad.
- H2O + NADP+ + Succinic semialdehyde -> 2 H+ + NADPH + Succinate in the cytosol. Succinate-semialdehyde dehydrogenase (NADP) (EC 1.2.1.79, 1.2.1.16), encoded by gabD or sad.
- S-Adenosylmethioninamine + Putrescine -> 5-Methylthioadenosine + H+ + Spermidine in the cytosol. Spermidine synthase (EC 2.5.1.16), encoded by speE.
- 5-Methylthioadenosine + H2O -> 5-Methylthio-D-ribose + Adenine in the cytosol. Methylthioadenosine nucleosidase (EC 3.2.2.9, 3.2.2.16), encoded by mtn.
- ATP + Reduced glutathione + Spermidine -> ADP + Glutathionylspermidine + H+ + Phosphate in the cytosol. Glutathionylspermidine synthetase (EC 6.3.1.8, 6.3.1.9), encoded by gsp.
- Glutathionylspermidine + H2O -> Reduced glutathione + Spermidine in the cytosol. Glutathionylspermidine amidase (EC 3.5.1.-, 3.5.1.78), encoded by gsp.
- Acetyl-CoA + Spermidine -> N1-Acetylspermidine + CoA + H+ in the cytosol. Spermidine acetyltransferase (EC 2.3.1.57), encoded by speG.
- Acetyl-CoA + Spermidine -> CoA + H+ + N8-Acetylspermidine in the cytosol. Spermidine acetyltransferase (N8) (EC 2.6.1.29, 2.3.1.57), encoded by speG.
- L-Arginine + Succinyl-CoA -> CoA + H+ + N2-Succinyl-L-arginine in the cytosol. Arginine succinyltransferase (EC 2.3.1.109), encoded by astA.
- 2 H2O + 2 H+ + N2-Succinyl-L-arginine -> CO2 + 2 Ammonium + N2-Succinyl-L-ornithine in the cytosol. Succinylarginine dihydrolase (EC 3.5.3.23), encoded by astB.
- H+ + Ornithine -> CO2 + Putrescine in the cytosol. Ornithine Decarboxylase (EC 4.1.1.17), encoded by speC or speF.
- S-Adenosyl-L-methionine + H+ -> S-Adenosylmethioninamine + CO2 in the cytosol. Adenosylmethionine decarboxylase (EC 4.1.1.50), encoded by speD.
- 1,5-Diaminopentane + S-Adenosylmethioninamine -> 5-Methylthioadenosine + H+ + N-3-aminopropyl-1,5-diaminopentane in the cytosol. Aminopropylcadaverine synthase (EC 2.5.1.16), encoded by speE.
- L-Arginine + H+ -> Agmatine + CO2 in the periplasm. Arginine decarboxylase (EC 4.1.1.19), encoded by speA.
- H2O + L-Prolinylglycine -> Glycine + L-Proline in the cytosol. Aminopeptidase (pro-gly), encoded by pepA or pepD or pepB or pepN.
- 2 ATP + L-Glutamine + H2O + Bicarbonate -> 2 ADP + Carbamoyl phosphate + L-Glutamate + 2 H+ + Phosphate in the cytosol. Carbamoyl-phosphate synthase (glutamine-hydrolysing) (EC 6.3.5.5), encoded by carA and carB.